Curated chemical-gene interactions, Comparative Toxicogenomics Database
Organism: organism not stated

Interactions in context:
- the compound results in decreased activity of [NFKB1 protein binds to RELA protein] (PMID 14527959)

Compound: Gliotoxin (MeSH D005912)
